Systemic treatment for metastatic colorectal cancer
Systemic treatment for metastatic colorectal cancer. Wattana Leowattana, et al. World J Gastroenterol. 2023 Mar 14;29(10):1569-1588. PMC10037252, F2

Targeted therapy for metastatic colorectal cancer. AKT: Ak strain transforming; D: Down regulation pathway; EGFR: Epidermal growth factor receptor; HER2: Human epidermal growth factor receptor 2; IRS1/2: Insulin receptor substrates 1 or 2; MAPK: Mitogen activated protein kinase; mTOR: Mammalian target of rapamycin; MEK: Mitogen-activated protein kinase kinase; NTRK: Neurotrophic tyrosine receptor kinase; PTEN: Phosphatase and tensin homolog; PI3K: Phosphoinositide 3-kinases; RAF: Rapidly accelerated fibrosarcoma; RAS: Rat sarcoma virus; SOS: Son of sevenless.

Automatic matches of the figure's words to Homo sapiens gene names (unchecked): EGFR, IRS1, IRS2, MTOR
